# PdhR regulon

Organism: Idiomarina loihiensis L2TR
Source: RegPrecise 3
Regulator type: Transcription factor
Regulation mode: repressor
Size: 4 genes in 1 operons
Method: comparative genomics reconstruction; positions are relative to the first gene's start codon

Regulated operons:
- pdhR-aceE-aceF-lpdA. Site: TTTGGTCTGACCAAT at -23 (score 5.8). Genes: pdhR (IL0457): Pyruvate dehydrogenase complex repressor; aceE (IL0458): Pyruvate dehydrogenase E1 component (EC 1.2.4.1); aceF (IL0459): Dihydrolipoamide acetyltransferase component of pyruvate dehydrogenase complex (EC 2.3.1.12); lpdA (IL0460): Dihydrolipoamide dehydrogenase of pyruvate dehydrogenase complex (EC 1.8.1.4).

Biological process: Pyruvate metabolism
Effector: Pyruvate
Regulator family: GntR/Others
Regulator locus tag: IL0457
Regulog: PdhR - Alteromonadales
